Curated chemical-gene interactions, Comparative Toxicogenomics Database
Organism: Homo sapiens

The compound results in decreased activity of protein:
- CFTR (PMID 15634668)

The compound binds to protein:
- CHRM1 (PMID 12464352)

Compound: taurolithocholic acid 3-sulfate (MeSH C066776)
